Pathway figure: Tnt1 retrotransposon tagging of STF in Medicago truncatula reveals tight coordination of metabolic, hormonal and developmental signals during leaf morphogenesis
Paper: Tnt1 retrotransposon tagging of STF in Medicago truncatula reveals tight coordination of metabolic, hormonal and developmental signals during leaf morphogenesis. Million Tadege, et al. Mob Genet Elements. 2011 Nov 1;1(4):301-303. PMC3337141, F1
Text mining of the figure suggests these Homo sapiens genes: BOP1

Caption: Figure 1. Putative model: STF is a central coordinator of metabolic, hormonal and developmental signals. In Medicago leaf primordia, STF represses class 1 KNOX and LOB domain transcription factors while activating specific types of GRAS and TCP transcription factors as well as D-type cyclins to promote cell proliferation in the leaf margin controlling blade outgrowth. STF also activates sugar metabolism, the phenylpropanoid pathway and phytohormones biosynthesis including auxin, cytokinin, ABA and GA. Metabolic sugars and phytohormones in turn interact with each other and are known to activate cell division and promote growth. STF may also regulate stress response indirectly through metabolites such as proline, alanine, glutamine, putrescine or via phytohormones such as ABA. Solid lines indicate our observations in Medicago or tobacco based on a combination of microarray analysis, quantitative RT-PCR, transgenic analysis, hormone measurements and metabolite profiling. Broken lines are inferred by extrapolation from Arabidopsis and other species. Arrows indicate activation while blocked lines indicate repression.
